Relations of Homo sapiens OR8B3 in Comparative Toxicogenomics Database, through Pathway Commons
Gene-to-gene relations here were derived automatically, often by joining two papers through a shared chemical. They need not mean that one gene acts on the other.

OR8B3 is affected by CGP 52608 [PMID 28238834]; benzo[a]pyrene [PMID 27901495]; cadmium atom [PMID 24376830].
OR8B3 is in a complex with RORA.